MNXR170215: reaction in the MetaNetX namespace

Reaction: coelenterazine h + O2 = coelenterazine h dioxetanone
Mass and charge balanced.
Compounds:
- coelenterazine h (MNXM2155; chebi:16531), C26H21N3O2, charge 0, SMILES O=C1C(CC2=CC=CC=C2)=NC2=C(CC3=CC=CC=C3)NC(C3=CC=C(O)C=C3)=CN12
- O2 (MNXM735438; chebi:15379), O2, charge 0, SMILES O=O
- coelenterazine h dioxetanone (MNXM745407; chebi:138063), C26H21N3O4, charge 0, SMILES O=C1OOC1(CC1=CC=CC=C1)NC1=NC=C(C2=CC=C(O)C=C2)N=C1CC1=CC=CC=C1

The same reaction in each source database:
- Rhea 54120: coelenterazine h + O2 = coelenterazine h dioxetanone
